Causal activity model. Organism: Mus musculus.

1. activity of Fkrp [mutant phenotype: PMID 28039900]
   occurs in: Cajal-Retzius cell [PMID 28039900]
   is causally upstream of or within localization of cell [mutant phenotype: PMID 28039900]
2. activity of Fkrp [mutant phenotype: PMID 28039900]
   is causally upstream of or within in utero embryonic development [mutant phenotype: PMID 28039900]
3. activity of Fkrp [mutant phenotype: PMID 28039900]
   is causally upstream of or within basement membrane organization [mutant phenotype: PMID 28039900]
4. activity of Fkrp [mutant phenotype: PMID 28039900]
   is causally upstream of or within glial cell differentiation [mutant phenotype: PMID 28039900]
5. activity of Fkrp [mutant phenotype: PMID 28039900]
   is causally upstream of or within reelin-mediated signaling pathway [mutant phenotype: PMID 28039900]
6. activity of Fkrp [mutant phenotype: PMID 28039900]
   is causally upstream of or within phosphatidylinositol 3-kinase/protein kinase B signal transduction [mutant phenotype: PMID 28039900]
7. phosphatidylinositol 3-kinase/protein kinase B signal transduction

Gene products: Fkrp

Model: Fkrp mouse PMID:28039900